Regulatory networks of the Hippo signaling pathway in cancer development
The regulatory networks of the Hippo signaling pathway in cancer development. Maonan Wang, et al. J Cancer. 2021;12(20):6216-6230. PMC8425214, F4

The inhibitory target involved in the Hippo signaling pathway. The switch that closes the Hippo pathway is whether YAP enters the nucleus. When YAP is phosphorylated, it will be stagnated in the nucleus and the Hippo pathway will be activated; when YAP enters the nucleus, the Hippo pathway will be closed, which could promote the occurrence of tumors. The current targeted inhibitors have two ideas, one is to promote the phosphorylation of YAP. For example: XMU-MP-1 could inhibit the phosphorylation of MST1/2, promote the cascade of MST1/2, LAST1/2, and YAP, and promote the phosphorylation of YAP; Ki-16425 could inhibit the phosphorylation of LAST1/2 and promote the phosphorylation of YAP; CAS could directly promote phosphorylation of YAP. Another idea is to inhibit the interaction of YAP with TEAD after entering the nucleus. Here, Verteporfin compounds could be used to achieve this function.

Automatic matches of the figure's words to Homo sapiens gene names (unchecked): SAV1, MST1, LATS1, LATS2, RHO, CA3
